# PR:000028503

Organism: Arabidopsis thaliana
Source: iPTMnet
Note: the organism is that of the substrates

Substrates (phosphorylation sites) (1):
- BIK1 (botrytis-induced kinase1): T237 (PRO); PMID 20018686
